Mcl1 (myeloid cell leukemia sequence 1)
Mus musculus, PhosphoSitePlus regulatory sites

Protein type: Apoptosis; Channel, misc.; Inhibitor; Membrane protein, integral; Mitochondrial
UniProt: P97287

Modified sites with a known effect (6):
- S102 phosphorylation: SAAAAIVsPEEELDG | function: protein degradation; molecular association, regulation | protein binding: PIN1 (disrupted) | PMID 17670986
- K117 ubiquitylation: CEPEAIGkRPAVLPL | function: protein degradation; molecular association, regulation; ubiquitination | process: autophagy, induced | protein binding: beclin 1 (disrupted) | PMID 28053206
- S140 phosphorylation: KSSGADGsLPSTPPP | function: protein degradation; molecular association, regulation; ubiquitination | process: autophagy, induced | protein binding: beclin 1 (disrupted) | note: dissasociates after phosphorylation and ubiquitylation of MCL1 at K117, K175, K178 | PMID 26822034; 28053206
- T144 phosphorylation: ADGSLPStPPPPEEE | function: protein stabilization; molecular association, regulation | protein binding: PIN1 (induced) | PMID 17670986
- K175 ubiquitylation: REQATGSkDSKPLGE | function: protein degradation; molecular association, regulation; ubiquitination | process: autophagy, induced | protein binding: beclin 1 (disrupted) | PMID 28053206; 32094511
- K178 ubiquitylation: ATGSKDSkPLGEAGA | function: protein degradation; molecular association, regulation; ubiquitination | process: autophagy, induced | protein binding: beclin 1 (disrupted) | PMID 28053206; 32094511
